MNXR193091: reaction in the MetaNetX namespace

Reaction: tomatid-5-en-3-one (MNXM1132322) + H(+) (MNXM1) + NADPH (MNXM738702) = NADP(+) (MNXM5) + dehydrotomatidine (MNXM819449)
Mass and charge balanced.
Compounds:
- tomatid-5-en-3-one (MNXM1132322; metacycM:CPD-23300), C27H41NO2, charge 0, SMILES C[C@H]1CC[C@]2(NC1)O[C@H]1C[C@H]3[C@@H]4CC=C5CC(=O)CC[C@]5(C)[C@H]4CC[C@]3(C)[C@H]1[C@@H]2C
- H(+) (MNXM1; mnx:PROTON), H, charge 1, SMILES [H+]
- NADPH (MNXM738702; chebi:57783), C21H26N7O17P3, charge -4, SMILES NC(=O)C1=CN([C@@H]2O[C@H](COP(=O)([O-])OP(=O)([O-])OC[C@H]3O[C@@H](N4C=NC5=C4N=CN=C5N)[C@H](OP(=O)([O-])[O-])[C@@H]3O)[C@@H](O)[C@H]2O)C=CC1
- NADP(+) (MNXM5; chebi:58349), C21H25N7O17P3, charge -3, SMILES NC(=O)C1=CC=C[N+]([C@@H]2O[C@H](COP(=O)([O-])OP(=O)([O-])OC[C@H]3O[C@@H](N4C=NC5=C4N=CN=C5N)[C@H](OP(=O)([O-])[O-])[C@@H]3O)[C@@H](O)[C@H]2O)=C1
- dehydrotomatidine (MNXM819449; metacycM:CPD-22267), C27H43NO2, charge 0, SMILES C[C@H]1CC[C@]2(NC1)O[C@H]1C[C@H]3[C@@H]4CC=C5C[C@@H](O)CC[C@]5(C)[C@H]4CC[C@]3(C)[C@H]1[C@@H]2C

The same reaction in each source database:
- MetaCyc RXN-21389: dehydrotomatidine + NADP+ => tomatid-5-en-3-one + NADPH + H+
